Pathway figure: HIF degradation pathway in normoxia and its stabilisation in hypoxia and pseudohypoxia
Paper: Metabolic implications of hypoxia and pseudohypoxia in pheochromocytoma and paraganglioma. Katarina Kluckova, et al. Cell Tissue Res. 2018;372(2):367-378. PMC5915505, F2
Automatic matches of the figure's words to Homo sapiens gene names (unchecked): FH, VHL, HYI

Caption: HIF degradation pathway in normoxia and its stabilisation in hypoxia and pseudohypoxia. Under normoxic oxygen levels, PHD enzymes hydroxylate HIFα subunit on specific proline residues. These are recognised by VHL ubiquitin ligase which targets HIFα for proteasomal degradation (first panel). Under conditions of low oxygen levels, PHD enzymes are inhibited and HIFα protein is stabilised, binds HIFβ subunit and transactivates HIF responsive genes (middle panel). In pseudohypoxic conditions depicted here by SDH deficiency, high succinate levels restrict the PHD reaction by product inhibition and HIFα is stabilised under conditions of normoxic oxygen levels (last panel)
